HOXB4 (homeobox B4)
Signalling relations curated in SPIKE. Organism: Homo sapiens.

- Upstream: NF-Y activates (+) HOXB4 by transcription regulation [Zhu 2003, PMID 12791656]
- Upstream: RARA regulates (effect not stated) HOXB4 by transcription regulation [Balmer 2005, PMID 16081280]